Vmn1r189 (MGI:MGI:2182257)
GO-CAM causal activity model. Organism: Mus musculus.

Annotated activities:
- Vmn1r189 acts causally upstream of or within response to pheromone [sequence similarity: PMID 11802169]
- Vmn1r189 has pheromone binding [sequence similarity: PMID 11802169]
- Vmn1r189 has pheromone receptor activity [sequence similarity: PMID 11802169]
Other statements:
- Vmn1r189 (located in plasma membrane) [sequence similarity: PMID 11802169]